MNXR117151: reaction in the MetaNetX namespace

Reaction: CoA (MNXM727276) + a (3R)-3-hydroxyacyl-[acyl-carrier protein] (MNXM738487) = a 2,3,4-saturated (3R)-3-hydroxyacyl-CoA (MNXM731620) + a soluble [acyl-carrier protein] (MNXM740695)
Not balanced or not checked.
Compounds:
- CoA (MNXM727276; chebi:57287), C21H32N7O16P3S, charge -4, SMILES CC(C)(COP(=O)([O-])OP(=O)([O-])OC[C@H]1O[C@@H](N2C=NC3=C2N=CN=C3N)[C@H](O)[C@@H]1OP(=O)([O-])[O-])[C@@H](O)C(=O)NCCC(=O)NCCS
- a (3R)-3-hydroxyacyl-[acyl-carrier protein] (MNXM738487; metacycM:OH-ACYL-ACP), C18H30N3O10PS*3, charge -1, SMILES [*]C[C@@H](O)CC(=O)SCCNC(=O)CCNC(=O)[C@H](O)C(C)(C)COP(=O)([O-])OC[C@H](N[*])C([*])=O
- a 2,3,4-saturated (3R)-3-hydroxyacyl-CoA (MNXM731620; metacycM:D-3-HYDROXYACYL-COA), C25H37N7O18P3S*, charge -4, SMILES [*]C[C@@H](O)CC(=O)SCCNC(=O)CCNC(=O)[C@H](O)C(C)(C)COP(=O)([O-])OP(=O)([O-])OC[C@H]1O[C@@H](N2C=NC3=C2N=CN=C3N)[C@H](O)[C@@H]1OP(=O)([O-])[O-]
- a soluble [acyl-carrier protein] (MNXM740695; metacycM:ACP), C14H25N3O8PS*2, charge -1, SMILES [*]N[C@@H](COP(=O)([O-])OCC(C)(C)[C@@H](O)C(=O)NCCC(=O)NCCS)C([*])=O
EC numbers: 2.4.1

The same reaction in each source database:
- MetaCyc RXN-11785: a (3R)-3-hydroxyacyl-[acyl-carrier protein] + coenzyme A => a 2,3,4-saturated (3R)-3-hydroxyacyl-CoA + a soluble [acyl-carrier protein]
